# ITGA2-ITGB1-COL6A3 complex

Organism: Homo sapiens
Source: CORUM
Purification: affinity chromatography technology
Reference: PMID 8387021

Subunits (3):
- COL6A3 (collagen type VI alpha 3 chain): Collagen alpha-3(VI) chain
- ITGA2 (integrin subunit alpha 2): Integrin alpha-2
- ITGB1 (integrin subunit beta 1): Integrin beta-1

Synonyms: integrin complex
Functions: protein binding; plasma membrane; cell adhesion; extracellular matrix
